NUDCD2 (NudC domain containing 2)
Signalling relations curated in SPIKE. Organism: Homo sapiens.

Interacts with: EIF1B (Y2H) [PMID 17145710]